GNG3 (Homo sapiens): relations recorded in Comparative Toxicogenomics Database
This database curates links between chemicals and genes. Its gene-to-gene pairs are inferred by rule, often only because both genes are linked to the same chemical, so the cited papers may not show a direct effect.

GNG3 is affected by CGP 52608 [PMID 28238834]; carbamazepine [PMID 25979313]; cisplatin [PMID 27392435]; decabromodiphenyl ether [PMID 24834073]; dimethyl sulfoxide [PMID 24834073]; silicon dioxide [PMID 25895662]; valproic acid [PMID 23179753, 25979313, 28001369].
GNG3 is in a complex with GNB1 [PMID 25733868]; GNB2 [PMID 25733868]; GNB3 [PMID 25733868]; GNB4 [PMID 25733868]; RORA.